Reaction: (4R,7R)-4-isopropenyl-7-methyloxepan-2-one (MNXM1107114) = (3R,6R)-6-hydroxy-3-isopropenylheptanoate (MNXM1107159)
Not balanced or not checked.

The same reaction in each source database:
- ModelSEED: (4R,7R)-4-Isopropenyl-7-methyl-2-oxo-oxepanone = (3R)-6-Hydroxy-3-isopropenyl-heptanoate

Names: monoterpene epsilon-lactone hydrolase; R06390
EC numbers: 3.1.1.83 (monoterpene epsilon-lactone hydrolase)
Source identifiers: ModelSEED rxn04256
MetaNetX MNXR149552
